Pathway figure: Regulation of PTEN, a major regulator of the PI3K/AKT signalling pathway
Paper: PTEN/PTENP1: ‘Regulating the regulator of RTK-dependent PI3K/Akt signalling’, new targets for cancer therapy. Nahal Haddadi, et al. Mol Cancer. 2018;17:37. PMC5817727, Fig. 4
Automatic matches of the figure's words to Homo sapiens gene names (unchecked): PDK1, PTEN, EGR1, ATF2, PTENP1-AS

Caption: Regulation of PTEN, a major regulator of the PI3K/AKT signalling pathway. Growth factors bind receptor tyrosine kinases (RTKs) on the extracellular cell membrane, which leads to the recruitment and binding of PI3K (directly or through adaptor proteins) to its cytoplasmic domain through its regulatory subunit (P85). Activated PI3K phosphorylates of PI(4,5)P2 to PI(3,4,5)P3, which occurs through its catalytic subunit (P110). The serine/threonine kinases Akt and PDK1 are recruited to the membrane after binding to the pleckstrin homology (PH) domain of PI(3,4,5)P3. PDK1 and mTORC2 phosphorylate and activate Akt, which phosphorylates a number of downstream protein targets with the overall effect of enhancing cell proliferation, metabolism and survival whilst inhibiting apoptosis. PTEN is a major negative regulator of PI3K/Akt signalling through its phosphoinositide phosphatase activity which acts to directly antagonise Pi3K activity by dephosphorylating PI(3,4,5)P3 to PI(4,5)P2. PTEN abundance and activity is highly regulated through various complementary mechanisms working at the transcriptional, post-transcriptional and post-translational levels (modified from [])
